Left side:
- an N(4)-{beta-D-GlcNAc-(1->2)-alpha-D-Man-(1->3)-[beta-D-Gal-(1->4)-beta-D-GlcNAc-(1->2)-alpha-D-Man-(1->6)]-beta-D-Man-(1->4)-beta-D-GlcNAc-(1->4)-beta-D-GlcNAc}-L-asparaginyl-[protein]: GENERIC:17737; reactive part an N(4)-{beta-D-GlcNAc-(1->2)-alpha-D-Man-(1->3)-[beta-D-Gal-(1->4)-beta-D-GlcNAc-(1->2)-alpha-D-Man-(1->6)]-beta-D-Man-(1->4)-beta-D-GlcNAc-(1->4)-beta-D-GlcNAc}-L-Asn residue (CHEBI:187878)
- UDP-N-acetyl-alpha-D-glucosamine [UDP-N-acetyl-α-D-glucosamine(2−)]: CHEBI:57705; formula C17H25N3O17P2, charge -2; SMILES CC(=O)N[C@H]1[C@@H](OP(=O)([O-])OP(=O)([O-])OC[C@H]2O[C@@H](n3ccc(=O)[nH]c3=O)[C@H](O)[C@@H]2O)O[C@H](CO)[C@@H](O)[C@@H]1O
Right side:
- an N(4)-{beta-D-GlcNAc-(1->2)-[beta-D-GlcNAc-(1->4)]-alpha-D-Man-(1->3)-[beta-D-Gal-(1->4)-beta-D-GlcNAc-(1->2)-alpha-D-Man-(1->6)]-beta-D-Man-(1->4)-beta-D-GlcNAc-(1->4)-beta-D-GlcNAc}-L-asparaginyl-[protein]: GENERIC:17738; reactive part an N(4)-{beta-D-GlcNAc-(1->2)-[beta-D-GlcNAc-(1->4)]-alpha-D-Man-(1->3)-[beta-D-Gal-(1->4)-beta-D-GlcNAc-(1->2)-alpha-D-Man-(1->6)]-beta-D-Man-(1->4)-beta-D-GlcNAc-(1->4)-beta-D-GlcNAc}-L-Asn residue (CHEBI:187879)
- UDP [UDP(3−)]: CHEBI:58223; formula C9H11N2O12P2, charge -3; SMILES O=c1ccn([C@@H]2O[C@H](COP(=O)([O-])OP(=O)([O-])[O-])[C@@H](O)[C@H]2O)c(=O)[nH]1
- H(+) [hydron]: CHEBI:15378; formula H, charge 1; SMILES [H+]
Reaction SMILES (left to right): *N[C@@H](CC(=O)N[C@@H]1O[C@H](CO)[C@@H](O[C@@H]2O[C@H](CO)[C@@H](O[C@@H]3O[C@H](CO[C@H]4O[C@H](CO)[C@@H](O)[C@H](O)[C@@H]4O[C@@H]4O[C@H](CO)[C@@H](O[C@@H]5O[C@H](CO)[C@H](O)[C@H](O)[C@H]5O)[C@H](O)[C@H]4NC(C)=O)[C@@H](O)[C@H](O[C@H]4O[C@H](CO)[C@@H](O)[C@H](O)[C@@H]4O[C@@H]4O[C@H](CO)[C@@H](O)[C@H](O)[C@H]4NC(C)=O)[C@@H]3O)[C@H](O)[C@H]2NC(C)=O)[C@H](O)[C@H]1NC(C)=O)C(*)=O.CC(=O)N[C@H]1[C@@H](OP(=O)([O-])OP(=O)([O-])OC[C@H]2O[C@@H](N3C=CC(=O)NC3=O)[C@H](O)[C@@H]2O)O[C@H](CO)[C@@H](O)[C@@H]1O>>*N[C@@H](CC(=O)N[C@@H]1O[C@H](CO)[C@@H](O[C@@H]2O[C@H](CO)[C@@H](O[C@@H]3O[C@H](CO[C@H]4O[C@H](CO)[C@@H](O)[C@H](O)[C@@H]4O[C@@H]4O[C@H](CO)[C@@H](O[C@@H]5O[C@H](CO)[C@H](O)[C@H](O)[C@H]5O)[C@H](O)[C@H]4NC(C)=O)[C@@H](O)[C@H](O[C@H]4O[C@H](CO)[C@@H](O[C@@H]5O[C@H](CO)[C@@H](O)[C@H](O)[C@H]5NC(C)=O)[C@H](O)[C@@H]4O[C@@H]4O[C@H](CO)[C@@H](O)[C@H](O)[C@H]4NC(C)=O)[C@@H]3O)[C@H](O)[C@H]2NC(C)=O)[C@H](O)[C@H]1NC(C)=O)C(*)=O.O=C1C=CN([C@@H]2O[C@H](COP(=O)([O-])OP(=O)([O-])[O-])[C@@H](O)[C@H]2O)C(=O)N1.[H+]
Status: approved, chemically balanced.

Enzymes curated in Swiss-Prot (12 proteins, 10 organisms):
- Homo sapiens (Human): MGAT4A, Alpha-1,3-mannosyl-glycoprotein 4-beta-N-acetylglucosaminyltransferase A (Q9UM21; physiological direction left-to-right; experimental; PMID:17006639); MGAT4B, Alpha-1,3-mannosyl-glycoprotein 4-beta-N-acetylglucosaminyltransferase B (Q9UQ53; physiological direction left-to-right; experimental; PMID:17006639)
- Bos taurus (Bovine): MGAT4A, Alpha-1,3-mannosyl-glycoprotein 4-beta-N-acetylglucosaminyltransferase A (O77836; physiological direction left-to-right; by similarity)
- Danio rerio (Zebrafish) (Brachydanio rerio): mgat4bQ9UQ53, Alpha-1,3-mannosyl-glycoprotein 4-beta-N-acetylglucosaminyltransferase B (Q6GMK0; physiological direction left-to-right; by similarity)
- Gallus gallus (Chicken): MGAT4A, Alpha-1,3-mannosyl-glycoprotein 4-beta-N-acetylglucosaminyltransferase A (Q5F407; physiological direction left-to-right; by similarity)
- Macaca fascicularis (Crab-eating macaque) (Cynomolgus monkey): MGAT4A, Alpha-1,3-mannosyl-glycoprotein 4-beta-N-acetylglucosaminyltransferase A (Q4R854; physiological direction left-to-right; by similarity)
- Mus musculus (Mouse): Mgat4b, Alpha-1,3-mannosyl-glycoprotein 4-beta-N-acetylglucosaminyltransferase B (Q812F8; physiological direction left-to-right; by similarity); Mgat4a, Alpha-1,3-mannosyl-glycoprotein 4-beta-N-acetylglucosaminyltransferase A (Q812G0; physiological direction left-to-right; by similarity)
- Pongo abelii (Sumatran orangutan) (Pongo pygmaeus abelii): MGAT4A, Alpha-1,3-mannosyl-glycoprotein 4-beta-N-acetylglucosaminyltransferase A (Q5REP8; physiological direction left-to-right; by similarity)
- Rattus norvegicus (Rat): Mgat4a, Alpha-1,3-mannosyl-glycoprotein 4-beta-N-acetylglucosaminyltransferase A (Q5M854; physiological direction left-to-right; by similarity)
- Xenopus laevis (African clawed frog): mgat4a, Alpha-1,3-mannosyl-glycoprotein 4-beta-N-acetylglucosaminyltransferase A (Q6GQI7; physiological direction left-to-right; by similarity)
- Xenopus tropicalis (Western clawed frog) (Silurana tropicalis): mgat4a, Alpha-1,3-mannosyl-glycoprotein 4-beta-N-acetylglucosaminyltransferase A (A4IID1; physiological direction left-to-right; by similarity)

Literature: PMID:17006639

These participants make up RHEA:69627: an N(4)-{beta-D-GlcNAc-(1->2)-alpha-D-Man-(1->3)-[beta-D-Gal-(1->4)-beta-D-GlcNAc-(1->2)-alpha-D-Man-(1->6)]-beta-D-Man-(1->4)-beta-D-GlcNAc-(1->4)-beta-D-GlcNAc}-L-asparaginyl-[protein] + UDP-N-acetyl-alpha-D-glucosamine = an N(4)-{beta-D-GlcNAc-(1->2)-[beta-D-GlcNAc-(1->4)]-alpha-D-Man-(1->3)-[beta-D-Gal-(1->4)-beta-D-GlcNAc-(1->2)-alpha-D-Man-(1->6)]-beta-D-Man-(1->4)-beta-D-GlcNAc-(1->4)-beta-D-GlcNAc}-L-asparaginyl-[protein] + UDP + H(+)
